EC 3.1.4.11: phosphoinositide phospholipase C (BRENDA) (part 3 of 8)
Reaction: 1-phosphatidyl-1D-myo-inositol 4,5-bisphosphate + H2O = 1D-myo-inositol 1,4,5-trisphosphate + diacylglycerol

Rhee, S.G. Regulation of phosphoinositide-specific phospholipase C (2001), Annu. Rev. Biochem., 70, 281-312.
Organisms: Homo sapiens, Mammalia, Rattus norvegicus, Rattus norvegicus PLC-delta1
Protein: PLC-epsilon [Homo sapiens]; PLC-beta, -gamma, -delta and -epsilon [Mammalia]; PLC-delta1 [Rattus norvegicus, Rattus norvegicus PLC-delta1]
Reaction and mechanism: 1-phosphatidyl-1D-myo-inositol 4,5-bisphosphate + H2O = 1D-myo-inositol 1,4,5-trisphosphate + diacylglycerol (mechanism) [Mammalia]
Natural substrates and products: 1-phosphatidyl-1D-myo-inositol 4,5-bisphosphate + H2O -> 1D-myo-inositol 1,4,5-trisphosphate + diacylglycerol (regulation of PLC isoenzymes, cellular signaling; product: intracellular messengers) [Mammalia]
Substrates and products: 1-phosphatidyl-1D-myo-inositol 4,5-bisphosphate + H2O -> 1D-myo-inositol 1,4,5-trisphosphate + diacylglycerol (domain organization of the PLC isoenzymes beta, gamma, delta and epsilon, distinct regulatory domains) [Mammalia]; 1-phosphatidyl-1D-myo-inositol 4,5-bisphosphate + H2O -> 1D-myo-inositol 1,4,5-trisphosphate + diacylglycerol (domain structure of PLC-epsilon, contains RasGEF and RA domains) [Homo sapiens]; 1-phosphatidyl-1D-myo-inositol 4,5-bisphosphate + H2O -> 1D-myo-inositol 1,4,5-trisphosphate + diacylglycerol (PLC-delta1, structure of the catalytic domain, His-311 and His-356 act as general acid-base catalysts; product: 4- and 5-phosphoryl groups of inositol 1,4,5-trisphosphate interact with the side chains of Lys-32 and Lys-57 and with those of Lys-30, Arg-40 and Lys-57 of PLC-delta1, respectively) [Rattus norvegicus, Rattus norvegicus PLC-delta1]; phosphatidylinositol + H2O -> ? (PLC-delta1, structure of the catalytic domain) [Rattus norvegicus, Rattus norvegicus PLC-delta1]; phosphatidylinositol 4-phosphate + H2O -> ? (PLC-delta1, structure of the catalytic domain) [Rattus norvegicus, Rattus norvegicus PLC-delta1]
Metals and ions: Ca2+ (requirement, mode of Ca2+ binding at the catalytic domain of PLC-delta1) [Rattus norvegicus]; Ca2+ (requirement, PLC isoenzymes beta, gamma, delta and epsilon, delta-type isoenzymes are most sensitive) [Mammalia]
Activators (+): B cell antigen receptor (induces activation of PLC-gamma2, pathway) [Mammalia]; G protein alpha12 (activates PLC-epsilon) [Homo sapiens]; G protein betagamma (activates PLC-beta isoenzymes with the exception of PLC-beta4) [Mammalia]; G protein qalpha (activates PLC-beta isoenzymes, G protein-coupled receptor-mediated activation) [Mammalia]; modes of activation/activation pathways of the PLC isoenzymes beta, gamma, delta and epsilon [Mammalia]; Ras (activator of PLC-epsilon) [Homo sapiens]; receptor protein tyrosine kinase (activates PLC-gamma, growth factor receptor-mediated activation) [Mammalia]; T cell antigen receptor (induces activation of PLC-gamma1, pathway) [Mammalia]
Localisation: cell membrane (the PH domain of PLC-delta1 may tether the enzyme to the cell membrane by specific binding to phosphatidylinositol 4,5-bisphosphate) [Rattus norvegicus]; membrane (PLC-beta) [Mammalia]; nucleus (PLC-beta1 is the major isoform of the nucleus) [Mammalia]
Source tissue: heart (PLC-epsilon, most abundantly in) [Homo sapiens]; the two alternatively spliced forms of PLC-epsilon are present in a wide variety of human tissues [Homo sapiens]
Post-translational modification: phosphoprotein (PLC-gamma1 and 2, tyrosine phosphorylation activates enzyme) [Mammalia]
Subunits: x * 230000, x * 260000, two alternatively spliced PLC-epsilon forms [Homo sapiens]; x * 85000, about, PLC-delta isoenzymes, x * 120000-155000, PLC-beta and -gamma isoenzymes, x * 230000-260000, PLC-epsilon [Mammalia]
Molecular weight: 85000 Da (x * 85000, about, PLC-delta isoenzymes, x * 120000-155000, PLC-beta and -gamma isoenzymes, x * 230000-260000, PLC-epsilon) [Mammalia]; 230000 Da (x * 230000, x * 260000, two alternatively spliced PLC-epsilon forms) [Homo sapiens]; 260000 Da (x * 230000, x * 260000, two alternatively spliced PLC-epsilon forms) [Homo sapiens]
Crystal structure: PLC-delta1 complexed with inositol 1,4,5-trisphosphate [Rattus norvegicus]
Names used: four PLC subfamilies: beta, gamma, delta and epsilon [Mammalia]

Sharom, F.J.; Lehto, M.T. Glycosylphosphatidylinositol-anchored proteins: structure, function, and cleavage by phosphatidylinositol-specific phospholipase C (2002), Biochem. Cell Biol., 80, 535-549.
Organisms: Bacillus cereus, Bacillus thuringiensis, Clostridium novyi, Listeria monocytogenes, Staphylococcus aureus
Reaction and mechanism: 1-phosphatidyl-1D-myo-inositol 4,5-bisphosphate + H2O = 1D-myo-inositol 1,4,5-trisphosphate + diacylglycerol (mechanism) [Bacillus cereus]
Substrates and products: glycosylphosphatidylinositol + H2O -> ? (catalytic mechanism) [Bacillus cereus]; PI-PLC has a high affinity for the glycosylphosphatidylinositol anchor of GPI-anchored proteins, e.g. 5-nucleotidase and alkaline phosphatase, and catalyzes cleavage in vitro to release a soluble protein and diacylglycerol, which remains in the membrane [Staphylococcus aureus, Bacillus thuringiensis, Clostridium novyi]; PI-PLC has a high affinity for the glycosylphosphatidylinositol anchor of GPI-anchored proteins, e.g. 5-nucleotidase and alkaline phosphatase, and catalyzes cleavage in vitro to release a soluble protein and diacylglycerol, which remains in the membrane, enzyme structure [Bacillus cereus]; phosphatidylinositol + H2O -> diacylglycerol + myo-inositol 1-phosphate (phosphatidylinositol-specific, catalytic mechanism) [Bacillus cereus]
Activators (+): cleavage of GPI-anchored proteins by PI-PLC is influenced by bilayer fluidity, higher fluidity activates [Bacillus thuringiensis]
KM: kinetic study of 5-nucleotidase cleavage [Bacillus thuringiensis]
Crystal structure: free form, in complex with myo-inositol and with glucosaminyl(alpha1-6)-D-myo-inositol [Bacillus cereus]

Rodriguez, R.; Matsuda, M.; Storey, A.; Katan, M. Requirements for distinct steps of phospholipase Cgamma2 regulation, membrane-raft-dependent targeting and subsequent enzyme activation in B-cell signalling (2003), Biochem. J., 374, 269-280.
Organisms: Homo sapiens
Protein: PLCgamma2
Natural substrates and products: PLCgamma2 regulation, role in B-cell signalling
Substrates and products: 1-phosphatidyl-1D-myo-inositol 4,5-bisphosphate + H2O -> 1D-myo-inositol 1,4,5-trisphosphate + diacylglycerol (domain structure of PLCgamma2, roles of the different domains)
Activators (+): membrane targeting of PLCgamma2 constructs containing either PLCdelta1 PH domain or the N-terminal tag of Lyn results in enzyme activation, phosphorylation of PLCgamma2 increases enzyme activity, raft targeting is essential for the B-cell antigen receptor and also for the H2O2 stress-induced 1D-myo-inositol 1,4,5-trisphosphate production in DT40 B-cell line
Post-translational modification: phosphoprotein (PLCgamma2, phosphorylation in response to B-cell antigen receptor stimulation or H2O2 stress, phosphorylation of Tyr-753 and Tyr-759 activates enzyme)
Variants: constructs of PLCgamma2 containing either PLCdelta1 PH domain or the N-terminal tag of Lyn are targeted to the plasma membrane, recombinant wild-type PLCgamma2 not; R564A/R672A (PLCgamma2 SH2 domain double mutant); T753F/T759F (PLCgamma2 double mutant with reduced phosphorylation level)
Cloning: wild-type and mutant PLCgamma2, expression in DT40 B-cells

Litosch, I. Regulation of phospholipase C-beta1 activity by phosphatidic acid (2000), Biochemistry, 39, 7736-7743.
Organisms: Bos taurus
Protein: PLC-beta1
Substrates and products: 1-phosphatidyl-1D-myo-inositol 4,5-bisphosphate + H2O -> 1D-myo-inositol 1,4,5-trisphosphate + diacylglycerol (PLC-beta1)
Metals and ions: Ca2+ (requirement, phosphatidic acid reduces the Ca2+ concentration required for half maximal stimulation of PLC-beta1 activity)
Activators (+): diacylglycerol (little activating effect on PLC-beta1); lysophosphatidic acid (slight activation, less effective in stimulating PLC-beta1 activity than phosphatidic acid); PLC-beta1 is not activated by phosphatidylserine, anionic and neutral detergents; oleic acid (little activating effect on PLC-beta1); phosphatidic acid (PLC-beta1 activation, Ca2+-dependent, relatively independent of acyl chain length, stimulates basal and receptor-G protein-regulated PLC-beta1 activity, activation occurs through an C-terminal-dependent and an independent mechanism)
Inhibitors (-): cholic acid (inhibits PLC-beta1 activity); deoxycholate (0.1 mM, inhibits basal and phosphatidic acid-stimulated PLC-beta1 activity); phosphatidylserine (30 mol%, slight PLC-beta1 inhibition); Triton X-100 (inhibits PLC-beta1 activity)
KM: 0.45 mM for 1-phosphatidyl-1D-myo-inositol 4,5-bisphosphate (pH 7, PLC-beta1)
Localisation: plasma membrane (PLC-beta1)
Source tissue: brain (PLC-beta1)
Variants: C-terminal deletion mutant: 100 kDa fragment with catalytic activity
pH optimum: 7 (assay at)
Purification: PLC-beta1

Caricasole, A.; Sala, C.; Roncarati, R.; Formenti, E.; Terstappen, G.C. Cloning and characterization of the human phosphoinositide-specific phospholipase C-beta 1 (PLCbeta1) (2000), Biochim. Biophys. Acta, 1517, 63-72.
Organisms: Homo sapiens
Protein: PLCB1 (Q9NQ66) (PLCB1 (Q9NQ66): PLCbeta1a; two isoforms of PLCbeta1, a and b; PLCB1 (Q9NQ66): PLCbeta1b; two isoforms of PLCbeta1, a and b)
Natural substrates and products: 1-phosphatidyl-1D-myo-inositol 4,5-bisphosphate + H2O -> 1D-myo-inositol 1,4,5-trisphosphate + diacylglycerol (key step in the intracellular transduction of a large number of extracellular signals, including neurotransmitters and hormones modulating diverse developmental and functional aspects of the central nervous system; product: second messengers)
Substrates and products: 1-phosphatidyl-1D-myo-inositol 4,5-bisphosphate + H2O -> 1D-myo-inositol 1,4,5-trisphosphate + diacylglycerol (phosphoinositide-specific)
Localisation: cell membrane (inner side, PLCbeta1); cytoplasm (PLCbeta1)
Source tissue: amygdala (highest expression level of PLCbeta1 in brain, especially in the amygdala, caudate nucleus and hippocampus); brain (adult, highest expression level of PLCbeta1 in brain, especially in the amygdala, caudate nucleus and hippocampus); caudate nucleus (highest expression level of PLCbeta1 in brain, especially in the amygdala, caudate nucleus and hippocampus); hippocampus (highest expression level of PLCbeta1 in brain, especially in the amygdala, caudate nucleus and hippocampus); expression patterns of the two PLCbeta1 isoforms in a comprehensive panel of tissues
Cloning: two distinct PLCbeta1 cDNAs, PLCbeta1a and b, generated through alternative splicing at their 3 end, sequencing, overexpression in CHO and PC12 cells, gene structure, located on chromosome 20

Piacentini, M.P.; Piatti, E.; Fraternale, D.; Ricci, D.; Albertini, M.C.; Accorsi, A. Phospholipase C-dependent phosphoinositide breakdown induced by ELF-EMF in Peganum harmala calli (2004), Biochimie, 86, 343-349.
Organisms: Peganum harmala
Natural substrates and products: 1-phosphatidyl-1D-myo-inositol 4,5-bisphosphate + H2O -> 1D-myo-inositol 1,4,5-trisphosphate + diacylglycerol (part of the phosphoinositide signal transduction pathway)
Substrates and products: 1-phosphatidyl-1D-myo-inositol 4,5-bisphosphate + H2O -> 1D-myo-inositol 1,4,5-trisphosphate + diacylglycerol
Activators (+): extremely low frequency electromagnetic fields affect the phosphoinositide signal transduction pathway by triggering the PI-PLC activation and the consequent phosphatidylinositol 4,5-bisphosphate breakdown
Inhibitors (-): 1-O-octadecyl-2-O-methyl-rac-glycero-3-phosphocholine (potent inhibitor); neomycin; U-73122
Source tissue: callus (20 days old calli)

Rossi, M.A.; Dianzani, M.U. Action of 2-nonenal and 4-hydroxynonenal on phosphoinositide-specific phospholipase C in undifferentiated and DMSO-differentiated HL-60 cells (2000), Cell Biochem. Funct., 18, 209-214.
Organisms: Homo sapiens
Substrates and products: 1-phosphatidyl-1D-myo-inositol 4,5-bisphosphate + H2O -> 1D-myo-inositol 1,4,5-trisphosphate + diacylglycerol (phosphoinositide-specific)
Activators (+): 2-nonenal (at 1-100 nM: activates PL-C in DMSO-differentiated HL-60 cells, at 1-10 nM: activates PL-C in undifferentiated HL-60 cells); 4-hydroxynonenal (at 10-1000 nM, activates PL-C in both undifferentiated and DMSO-differentiated HL-60 cells)
Source tissue: HL-60 cell (promyelocytic cell line, undifferentiated and DMSO-differentiated)
Names used: PL-C

Kelley, G.G.; Reks, S.E.; Ondrako, J.M.; Smrcka, A.V. Phospholipase C(epsilon): a novel Ras effector (2001), EMBO J., 20, 743-754.
Organisms: Rattus norvegicus, Rattus norvegicus PLCepsilon
Protein: Plce1 (Q99P84) (PLCepsilon) [Rattus norvegicus, Rattus norvegicus PLCepsilon]
Natural substrates and products: PLCepsilon is a Ras effector, directly regulated by Ras and links two critical signaling pathways [Rattus norvegicus, Rattus norvegicus PLCepsilon]
Substrates and products: 1-phosphatidyl-1D-myo-inositol 4,5-bisphosphate + H2O -> 1D-myo-inositol 1,4,5-trisphosphate + diacylglycerol [Rattus norvegicus, Rattus norvegicus PLCepsilon]; PLCepsilon contains a GTP exchange factor and two C-terminal Ras-binding domains [Rattus norvegicus, Rattus norvegicus PLCepsilon]
Metals and ions: Ca2+ (Ca2+-dependent, maximum activity at 800 nM free Ca2+) [Rattus norvegicus]
Activators (+): Epidermal growth factor (stimulates PLCepsilon overexpressed in COS-7 cells) [Rattus norvegicus]; study of PLCepsilon activation by several Ras mutants, recombinant purified PLCepsilon is not activated by Galpha-q, Gbetagamma or H-Ras in vitro [Rattus norvegicus]; Q61L H-Ras (constitutively active Q61L H-Ras stimulates PLCepsilon co-expressed in COS-7 cells in parallel with Ras binding) [Rattus norvegicus]
Source tissue: heart (expression of PLCepsilon) [Rattus norvegicus]; liver (expression of PLCepsilon) [Rattus norvegicus]; lung (expression of PLCepsilon) [Rattus norvegicus]; skeletal muscle (expression of PLCepsilon) [Rattus norvegicus]; small intestine (expression of PLCepsilon) [Rattus norvegicus]
Variants: K2150A (mutation in the Ras-binding domain 2 of PLCepsilon, reduced binding of Q61L H-Ras) [Rattus norvegicus]; K2150E (mutation in the Ras-binding domain 2 of PLCepsilon, reduced binding of Q61L H-Ras) [Rattus norvegicus]; K2152A (mutation in the Ras-binding domain 2 of PLCepsilon, reduced binding of Q61L H-Ras) [Rattus norvegicus]; K2152E (mutation in the Ras-binding domain 2 of PLCepsilon, reduced binding of Q61L H-Ras) [Rattus norvegicus]; PLCepsilon mutants with deletions of one of the two Ras-binding domains, no activation by Q61L H-Ras [Rattus norvegicus]
Subunits: x * 255000, PLCepsilon, calculated from the amino acid sequence and Western blot analysis [Rattus norvegicus]
Molecular weight: 255000 Da (x * 255000, PLCepsilon, calculated from the amino acid sequence and Western blot analysis) [Rattus norvegicus]
Cloning: PLCepsilon, expression in Sf-9 cells and in COS-7 cells [Rattus norvegicus]
Purification: recombinant PLCepsilon [Rattus norvegicus]
Names used: four PLC classes: beta, gamma and delta, which are differentially regulated by heterotrimeric G-proteins, tyrosine kinases and calcium, and epsilon [Rattus norvegicus]

Otterhag, L.; Sommarin, M.; Pical, C. N-terminal EF-hand-like domain is required for phosphoinositide-specific phospholipase C activity in Arabidopsis thaliana (2001), FEBS Lett., 497, 165-170.
Organisms: Arabidopsis thaliana
Protein: PLC2 (Q39033) (4 weeks old, AtPLC2)
Natural substrates and products: AtPLC2 is constitutively expressed
Substrates and products: 1-phosphatidyl-1D-myo-inositol 4,5-bisphosphate + H2O -> 1D-myo-inositol 1,4,5-trisphosphate + diacylglycerol (AtPLC2, preferred substrate, N-terminal EF-hand-like domain is required for catalytic activity but not for lipid binding); phosphatidylinositol + H2O -> myo-inositol 1-phosphate + diacylglycerol (60-350times lower specific activity than with phosphatidylinositol 4,5-bisphosphate)
Metals and ions: Ca2+ (AtPLC2 requires low micromolar levels of Ca2+, maximal phosphatidylinositol 4,5-bisphosphate hydrolysis at 0.001 mM free Ca2+, hydrolysis of phosphatidylinositol requires higher Ca2+ concentrations)
Specific activity: 60-350times higher specific activity with phosphatidylinositol 4,5-bisphosphate than with phosphatidylinositol as substrate
Localisation: plasma membrane (predominantly localized in)
Source tissue: flower (AtPLC2 expression); leaf (AtPLC2 expression); shoot (AtPLC2 expression)
Variants: analysis of N-terminal deletion mutants of AtPLC2
Subunits: x * 95000, recombinant GST-AtPLC2, SDS-PAGE, x * 66142, AtPLC2, calculated from the amino acid sequence
Molecular weight: 66142 Da (x * 95000, recombinant GST-AtPLC2, SDS-PAGE, x * 66142, AtPLC2, calculated from the amino acid sequence); 95000 Da (x * 95000, recombinant GST-AtPLC2, SDS-PAGE, x * 66142, AtPLC2, calculated from the amino acid sequence)
Cloning: AtPLC2, full-length and deletion variants, expression in Escherichia coli BL21(DE3)pLys
Purification: recombinant AtPLC2

Furuya, T.; Kashuba, C.; Docampo, R.; Moreno, S.N.J. A novel phosphatidylinositol-phospholipase C of Trypanosoma cruzi that is lipid modified and activated during trypomastigote to amastigote differentiation (2000), J. Biol. Chem., 275, 6428-6438.
Organisms: Trypanosoma cruzi
Protein: plc1 (Q9TZN8)
Natural substrates and products: 1-phosphatidyl-1D-myo-inositol 4,5-bisphosphate + H2O -> 1D-myo-inositol 1,4,5-trisphosphate + diacylglycerol (inositol phosphate/diacylglycerol signaling pathway, TcPI-PLC is lipid modified in vivo, TcPI-PLC is developmentally regulated, its expression is induced during the differentiation of trypomastigotes into amastigotes at an early stage in the transformation process)
Substrates and products: 1-phosphatidyl-1D-myo-inositol 4,5-bisphosphate + H2O -> 1D-myo-inositol 1,4,5-trisphosphate + diacylglycerol (phosphoinositide-specific, preferred substrate to phosphatidylinositol, domain structure); phosphatidylinositol + H2O -> myo-inositol 1-phosphate + diacylglycerol (phosphatidylinositol 4,5-bisphosphate is preferred to phosphatidylinositol)
Metals and ions: Ca2+ (dependent on free Ca2+, enzyme needs a higher calcium concentration for its activation with phosphatidylinositol as substrate than with phosphatidylinositol 4,5-bisphosphate)
Activators (+): TcPI-PLC expression is induced during the differentiation of trypomastigotes into amastigotes
KM: 0.023 mM for 1-phosphatidyl-1D-myo-inositol 4,5-bisphosphate (pH 7.1, 30°C)
Localisation: plasma membrane (associated with, in amastigotes)
Source tissue: amastigote (TcPI-PLC expression at high levels in the epimastigote and amastigote stages); epimastigote (TcPI-PLC expression at high levels in the epimastigote and amastigote stages); trypomastigote (lower TcPI-PLC expression than in epimastigotes and amastigotes)
Post-translational modification: lipoprotein (TcPI-PLC is lipid modified in vivo, TcPI-PLC contains an N-myristoylation consensus sequence at its N-terminal end and is modified by myristate and palmitate, myristoyl group may play an important role in the association of enzyme with the plasma membrane)
Subunits: x * 82000, calculated from the amino acid sequence, x * 80000, SDS-PAGE, Western blot analysis
Molecular weight: 80000 Da (x * 82000, calculated from the amino acid sequence, x * 80000, SDS-PAGE, Western blot analysis); 82000 Da (x * 82000, calculated from the amino acid sequence, x * 80000, SDS-PAGE, Western blot analysis)
pH optimum: 6.7-6.8
pH range: 6.5-7.3 (enzyme activity decreases very rapidly below pH 6.5 and above pH 7.25)
Temperature optimum: 30 °C (assay at)
Cloning: expression in Escherichia coli BL21(DE3), sequencing
Purification: recombinant TcPI-PLC
Names used: TcPI-PLC (PI-PLC of Trypanosoma cruzi, similar to mamalian delta-type PI-PLCs)

Zhang, W.; Neer, E.J. Reassembly of phospholipase C-b2 from separated domains: analysis of basal and G protein-stimulated activities (2001), J. Biol. Chem., 276, 2503-2508.
Organisms: Homo sapiens
Protein: PLCB2 (Q00722)
Substrates and products: 1-phosphatidyl-1D-myo-inositol 4,5-bisphosphate + H2O -> 1D-myo-inositol 1,4,5-trisphosphate + diacylglycerol
Activators (+): Gbetagamma (G protein betagamma subunits, the reconstituted enzymes, like wild-type PLC-beta2, are activated by Gbetagamma); regulated by G protein subunits
Cloning: expressed cDNA constructs encoding PLC-beta2 fragments of different lengths in COS-7 cell. Separate expression of amino- and C-terminal fragments of enzyme, requirements for reconstitution of enzyme activity and activation by Gbetagamma
Names used: phosphatidylinositol-specific phospholipase C-beta; phospholipase C-beta2; PLC-beta2

Rodriguez, R.; Matsuda, M.; Perisic, O.; Bravo, J.; Paul, A.; Jones, N.P.; Light, Y.; Swann, K.; Williams, R.L.; Katan, M. Tyrosine residues in phospholipase Cgamma2 essential for the enzyme function in B-cell signaling (2001), J. Biol. Chem., 276, 47982-47992.
Organisms: Homo sapiens
Protein: PLCG2 (P16885) (PLCgamma2)
Natural substrates and products: PLCgamma isoforms are regulated through activation of tyrosine kinase-linked receptors, importance of PLCgamma2 in B-cell signal transduction
Substrates and products: 1-phosphatidyl-1D-myo-inositol 4,5-bisphosphate + H2O -> 1D-myo-inositol 1,4,5-trisphosphate + diacylglycerol
Metals and ions: Ca2+ (PLCgamma2, Ca2+-dependent, highest activity at 0.005-0.01 mM)
Post-translational modification: phosphoprotein (stimulation of PLCgamma2 activity by tyrosine phosphorylation, multiple phosphorylation sites, the kinase Btk phosphorylates recombinant PLCgamma2 in vitro, Tyr-753 and Tyr-759 are essential for PLCgamma2 function in B-cells, preferential phosphorylation of Tyr-753 over Tyr-759)
Variants: T753F (PLCgamma2 mutant); T753F/T759F (active PLCgamma2 double mutant with a loss of tyrosine phosphorylation); T759F (PLCgamma2 mutant)
Cloning: wild-type and mutant PLCgamma2, expression in DT40 cells, A431 cells and in Sf9 cells
Purification: recombinant PLCgamma2, expressed in Sf9 cells

Kouchi, Z.; Fukami, K.; Shikano, T.; Oda, S.; Nakamura, Y.; Takenawa, T.; Miyazaki, S. Recombinant phospholipase Czeta has high Ca2+ sensitivity and induces Ca2+ oscillations in mouse eggs (2004), J. Biol. Chem., 279, 10408-10412.
Organisms: Mus musculus
Protein: Plcz1 (Q8K4D7), Plcd1 (Q8R3B1) (Plcz1 (Q8K4D7): PLCzeta; Plcd1 (Q8R3B1): PLCdelta1)
Natural substrates and products: 1-phosphatidyl-1D-myo-inositol 4,5-bisphosphate + H2O -> 1D-myo-inositol 1,4,5-trisphosphate + diacylglycerol (sperm-specific PLCzeta induces intracellular Ca2+ oscillations and subsequent early embryonic development when expressed in mouse eggs, PLCzeta may be the physiological mammalian egg-activating sperm factor); recombinant PLCzeta protein induces Ca2+ oscillations in mouse eggs
Substrates and products: 1-phosphatidyl-1D-myo-inositol 4,5-bisphosphate + H2O -> 1D-myo-inositol 1,4,5-trisphosphate + diacylglycerol; 1-phosphatidyl-1D-myo-inositol 4,5-bisphosphate + H2O -> 1D-myo-inositol 1,4,5-trisphosphate + diacylglycerol (domain structure of PLCdelta1); 1-phosphatidyl-1D-myo-inositol 4,5-bisphosphate + H2O -> 1D-myo-inositol 1,4,5-trisphosphate + diacylglycerol (domain structure of PLCzeta)
Metals and ions: Ca2+ (activates PLCdelta1, EC50: 0.0057 mM, PLCdelta1 has a 100fold lower Ca2+ sensitivity than PLCzeta); Ca2+ (PLCzeta, 70% of maximal activity at 100 nM Ca2+, EC50: 52 nM, PLCzeta has a 100fold higher Ca2+ sensitivity than PLCdelta1); Ca2+ (activity of PLC-delta1 increases at a Ca2+ concentration between 0.001 and 0.03 mM); Ca2+ (PLCzeta exhibites a significant activity at Ca2+ concentration of 10 nM and has 70% maximal activity at 100 nM Ca2+ that is the basal intracellular calcium ion concentration level of cells)
Specific activity: 1.3 µmol/min/mg (PLCzeta, at 0.001 mM Ca2+, pH 7, 37°C); 1.3 µmol/min/mg (at 0.001 mM Ca2+); 65 µmol/min/mg (PLCdelta1, at 0.03 mM Ca2+, pH 7, 37°C); 65 µmol/min/mg (at 0.03 mM Ca2+, PLC-delta1)
Source tissue: egg; sperm (sperm-specific PLCzeta); testis; testis (PLCzeta)
Variants: PLCzeta mutant lacking three EF-hand domains
Subunits: x * 78000, recombinant His-tagged PLCzeta, SDS-PAGE; x * 90000, recombinant His-tagged PLCdelta1, SDS-PAGE
Molecular weight: 78000 Da (x * 78000, recombinant His-tagged PLCzeta, SDS-PAGE); 90000 Da (x * 90000, recombinant His-tagged PLCdelta1, SDS-PAGE)
pH optimum: 7 (assay at)
Temperature optimum: 37 °C (assay at)
Cloning: microinjection of recombinant PLCzeta protein into mouse eggs induces serial Ca2+ spikes quite similar to that produced by the injection of sperm extract, probably because of repetitive Ca2+ release from the endoplasmic reticulum caused by continuously produced inositol 1,4,5-trisphosphate; PLC-delta1; PLCdelta1, expression in Sf9 cells; PLCzeta, expression in Sf9 cells
Purification: enzyme PLC-delta1 prepared by a baculovirus expression system; enzyme prepared by a baculovirus expression system; recombinant PLCdelta1; recombinant PLCzeta
Names used: PLC-delta1; PLC-zeta

Coursol, S.; Pierre, J.N.; Vidal, J.; Grisvard, J. Cloning and characterization of a phospholipase C from the C4 plant Digitaria sanguinalis (2002), J. Exp. Bot., 53, 1521-1524.
Organisms: Digitaria sanguinalis
Protein: plc2 (Q9FSW1) (DsPLC2, 6 weeks old)
Natural substrates and products: 1-phosphatidyl-1D-myo-inositol 4,5-bisphosphate + H2O -> 1D-myo-inositol 1,4,5-trisphosphate + diacylglycerol (plays a role in various signal transduction pathways, DsPLC2 plays a role in an early event in the light induction process of C4 photosynthesis; product: the products act as second messengers in cell signalling)
Substrates and products: 1-phosphatidyl-1D-myo-inositol 4,5-bisphosphate + H2O -> 1D-myo-inositol 1,4,5-trisphosphate + diacylglycerol
Metals and ions: Ca2+ (activates, the two recombinant enzymes synthesized from two potential initiation codons differ in their Ca2+ requirements)
Inhibitors (-): not inhibited by U-73343; U-73122 (aminosteroid inhibitor¸ the two recombinant enzymes synthesized from two potential initiation codons differ in the sensitivity)
Localisation: cytosol (DsPLC2 is most likely located in the cytosol); protoplast (DsPLC2, mesophyll cell protoplasts from leaves)
Source tissue: leaf (DsPLC2, from 6 weeks old plants)
Subunits: x * 70800, DsPLC2, calculated from the amino acid sequence
Molecular weight: 70800 Da (x * 70800, DsPLC2, calculated from the amino acid sequence)
Cloning: full-length DsPLC2 cDNA, expression of two proteins synthesized from two potential initiation codons in Escherichia coli BL21, sequencing
Purification: recombinant DsPLC2
Names used: DsPLC2

Park, S.K.; Lee, J.R.; Lee, S.S.; Son, H.J.; Yoo, J.Y.; Moon, J.C.; Kwon, H.Y.; Lim, C.O.; Bahk, J.D.; Cho, M.J.; Lee, S.Y. Partial purification and properties of a phosphatidylinositol 4,5-bisphosphate hydrolyzing phospholipase C from the soluble fraction of soybean sprouts (2002), Mol. Cells, 13, 377-384.
Organisms: Glycine max
Substrates and products: 1-phosphatidyl-1D-myo-inositol 4,5-bisphosphate + H2O -> 1D-myo-inositol 1,4,5-trisphosphate + diacylglycerol; not: phosphatidyl choline, phosphatidyl ethanolamine, phosphatidyl serine; phosphatidylinositol + H2O -> myo-inositol 1-phosphate + diacylglycerol; phosphatidylinositol 4-phosphate + H2O -> 1D-myo-inositol 4,5-bisphosphate + diacylglycerol
Metals and ions: Ca2+ (activates, maximal activity at 0.01 mM)
Activators (+): sodium deoxycholate (activates from 0.05% to 0.08%, but severely inhibits activity above 0.08%, no activity at 0.3%)
Inhibitors (-): sodium deoxycholate (activates from 0.05% to 0.08%, but severely inhibits activity above 0.08%, no activity at 0.3%)
Specific activity: 12.6 µmol/min/mg (pH 7, 37°C, hydrolysis of phosphatidylinositol 4,5-bisphosphate)
Localisation: cytosol; soluble
Source tissue: sprout
Subunits: x * 64000, SDS-PAGE
Molecular weight: 64000 Da (x * 64000, SDS-PAGE)
pH optimum: 7 (maximal activity in the pH-range 6.5-7.5 with a peak at pH 7)
pH range: 6.5-7.5 (maximal activity in the pH-range 6.5-7.5 with a peak at pH 7)
Temperature optimum: 37 °C (assay at)
Purification: partial, 56.5fold
Names used: 1-phosphatidyl-D-myo-inositol-4,5-bisphosphate inositoltrisphosphohydrolase; monophosphatidylinositol phosphodiesterase; phosphatidylinositol phospholipase C; PI-PLC

Venkataraman, G.; Goswami, M.; Tuteja, N.; Reddy, M.K.; Sopory, S.K. Isolation and characterization of a phospholipase C delta isoform from pea that is regulated by light in a tissue specific manner (2003), Mol. Genet. Genomics, 270, 378-386.
Organisms: Pisum sativum
Protein: plc (O24297) (PsPLC delta isoform)
Natural substrates and products: PsPLC delta isoform is regulated by light in a tissue specific manner and may be involved in important functions
Substrates and products: 1-phosphatidyl-1D-myo-inositol 4,5-bisphosphate + H2O -> 1D-myo-inositol 1,4,5-trisphosphate + diacylglycerol
Metals and ions: Ca2+ (coordinated at the active site)
Localisation: inclusion body (recombinant PLC delta isoform expressed in Escherichia coli)
Source tissue: the PsPLC delta isoform gene is expressed in all pea tissues, expression is regulated by light in a tissue specific manner; root (higher expression of PsPLC delta isoform in roots than in shoots); seedling (light-grown); shoot (lower expression of PsPLC delta isoform in shoots than in roots)
Subunits: x * 67440, PLC delta isoform, calculated from the amino acid sequence
Molecular weight: 67440 Da (x * 67440, PLC delta isoform, calculated from the amino acid sequence)
pH optimum: 6.2 (assay at)
Temperature optimum: 25 °C (assay at)
Cloning: PLC delta isoform, expression in Escherichia coli BRL (DE3), sequencing, genomic organization
Purification: from inclusion bodies, inactive recombinant PLC delta isoform, may be due to an incorrect refolding

Zambrzycka, A.; Strosznajder, R.P.; Strosznajder, J.B. Aggregated beta amyloid peptide 1-40 decreases Ca2+- and cholinergic receptor-mediated phosphoinositide degradation by alteration of membrane and cytosolic phospholipase C in brain cortex (2000), Neurochem. Res., 25, 189-196.
Organisms: Rattus norvegicus
Protein: Wistar rats, adult
Natural substrates and products: 1-phosphatidyl-1D-myo-inositol 4,5-bisphosphate + H2O -> 1D-myo-inositol 1,4,5-trisphosphate + diacylglycerol (key enzyme in signal transduction generating the intracellular second messengers DAG and IP3; product: second messengers)
Substrates and products: 1-phosphatidyl-1D-myo-inositol 4,5-bisphosphate + H2O -> 1D-myo-inositol 1,4,5-trisphosphate + diacylglycerol (phosphoinositide-specific); arachidonoylphosphatidylinositol + H2O -> myo-inositol 1-phosphate + 1,2-diarachidonoylglycerol; phosphatidylinositol + H2O -> ?
Metals and ions: Ca2+ (maximal activation of PI-PLC by 2 mM CaCl2, Ca2+-dependent phosphoinositide degradation)
Activators (+): soluble amyloid beta protein fragment 25-35 (activates PI-PLC)
Inhibitors (-): aggregated amyloid beta protein (full-length Abeta 1-40, aggregated form inhibits Ca2+-regulated phosphoinositide degradation by cytosolic and membrane-bound PLC by 30-40%, inhibitor may interact with the Ca2+-binding site of enzyme, no inhibition by nonaggregated soluble full-length amyloid beta protein)
Localisation: cytosol; plasma membrane (synaptic, bound to)
Source tissue: cerebral cortex
pH optimum: 6.6 (assay at, phosphatidylinositol 4,5-bisphosphate as substrate); 7.8 (assay at, phosphatidylinositol as substrate)
Temperature optimum: 37 °C (assay at)

Strosznajder, R.P.; Pokorski, M. Regulation of phospholipase C activity by calcium ions and guanine nucleotide in the normoxic cat carotid body (2000), Neurochem. Res., 25, 739-743.
Organisms: Felis catus
Protein: adult
Natural substrates and products: the enzymes acting against [3H] inositol-phosphatidylinositol (PtdIns) and [3H] inositolphosphatidylinositol-4,5-bisphosphate [PtdIns(4,5)P2] in the cat carotid bodies (CB) are investigated using labelled phospholipids as a source of the substrate. Analysis of water soluble inositol metabolites indicates that PtdIns is degraded exclusively by the enzyme since the inositolmonophosphate (IP1) is detected as a single product. In case of PtdIns(4,5)P2 hydrolysis by carotid bodies (CB) enzymes there are all 3 inositol phosphates: IP3, IP2, IP1
Substrates and products: 1-phosphatidyl-1D-myo-inositol 4,5-bisphosphate + H2O -> 1D-myo-inositol 1,4,5-trisphosphate + diacylglycerol
Activators (+): Ca2+ (the enzyme acting on PtdIns is Ca2+-dependent, in contrary to that acting on PtdIns(4,5)P2 which remains active in the presence of 10 mM EGTA); Carbachol (small stimulatory effect of about 30% on the enzyme acting on PtdIns(4,5)P2. GTPgammaS enhances this effect); dopamine (small stimulatory effect of about 30% on the enzyme acting on PtdIns(4,5)P2. GTPgammaS enhances this effect); GTPgammaS (PtdIns(4,5)P2-PLC is stimulated by GTPgammaS. Enzyme acting on PtdIns is not activated by GTPgS)
Source tissue: carotid body (the carotid bodies (CB) are a paired chemoreceptor organ located at the bifurcation of the common carotid arteries)
Names used: PtdIns(4,5)P2-PLC